Relations of Homo sapiens RAET1E in Comparative Toxicogenomics Database, through Pathway Commons
Pathway Commons computed the links between genes from records about chemicals. Many just mean that two genes share a chemical or a treatment in the cited papers.

RAET1E has its expression controlled by TGFB1 [PMID 30165855].
RAET1E is affected by 17beta-estradiol [PMID 30165855]; CGP 52608 [PMID 28238834]; Lactic Acid [PMID 30851411]; Nicotine [PMID 23825647]; aflatoxin B1 [PMID 22100608, 27153756, 32234424]; arsenite(3-) [PMID 23974009]; avobenzone [PMID 31016361]; benzo[a]pyrene [PMID 27901495, 32234424]; formaldehyde [PMID 27664576]; paracetamol [PMID 17585979, 22230336]; propanal [PMID 26079696]; rotenone [PMID 29955902]; silicon dioxide [PMID 25895662]; sodium dodecyl sulfate [PMID 31734321].
RAET1E is in a complex with RORA.